Subunit: DYNLL2
Organism: Homo sapiens

Complexes listed under this subunit:
- DYNLL2 x4 [PDB; PDB:2xqq]
- DYNLL2, MYO5A [PDB; PDB:4d07]
- DYNLL2 x3, BMF [PDB; PDB:7cnu]
- DLGAP1-DLG4-DYNLL2 complex: DLGAP1, DLG4, DYNLL2 [CORUM; PMID 10844022]
- dynein complex: DNAH14, DYNC1I2, DCTN2, DNAH12, DNAH10, DYNLT2, DYNC2H1, DYNLL2, DNHD1, DNAH6, DNAH1, HDAC6, DNAI1 [Compleat; PMID 14675537, 8812413]
- Radial spoke complex, ciliiar variant: NME5, DNAJB13, RSPH4A x2, CYB5D1, RSPH3 x2, CFAP206, DYDC1, RSPH1 x2, ROPN1L, DYNLL2, RSPH9 x2, RSPH14 [ComplexPortal; PMID 36417862, 25473808, 33852348, 14755292, 34871179, 23993197]
- Radial spoke complex, flagellar variant: NME5, DNAJB13, CYB5D1, RSPH3 x2, CFAP206, IQUB, DYDC1, RSPH1 x2, ROPN1L, DYNLL2, RSPH6A x2, RSPH9 x2, RSPH14 [ComplexPortal; PMID 36417862, 25473808, 33852348, 14755292, 36355624, 34871179, 23993197]
- Dynein-2 complex, light-chain variant 3: DYNLT3, DYNC2H1 x2, DYNC2LI1 x2, DYNC2I1, DYNLT2B, DYNC2I2, DYNLL2, DYNLRB1 x2 [ComplexPortal; PMID 38454149, 31451806, 25470043, 30065109, 35006274, 14755292, 32229580, 19521662; PDB:2XQQ, PDB:8RGH, PDB:6RLA]
- Dynein-2 complex, light-chain variant 6: DYNLT1, DYNC2H1 x2, DYNC2LI1 x2, DYNLRB2 x2, DYNC2I1, DYNLT2B, DYNC2I2, DYNLL2 [ComplexPortal; PMID 38454149, 31451806, 25470043, 30065109, 35006274, 14755292, 32229580, 19521662; PDB:6RLB, PDB:6RLA, PDB:2XQQ, PDB:8RGI]
- Dynein-2 complex, light-chain variant 2: DYNLT1, DYNC2H1 x2, DYNC2LI1 x2, DYNC2I1, DYNLT2B, DYNC2I2, DYNLL2, DYNLRB1 x2 [ComplexPortal; PMID 38454149, 31451806, 25470043, 30065109, 35006274, 14755292, 32229580, 19521662; PDB:6RLB, PDB:6RLA, PDB:2XQQ, PDB:8RGI]
- Dynein-2 complex, light-chain variant 7: DYNLT3, DYNC2H1 x2, DYNC2LI1 x2, DYNLRB2 x2, DYNC2I1, DYNLT2B, DYNC2I2, DYNLL2 [ComplexPortal; PMID 38454149, 31451806, 25470043, 30065109, 35006274, 14755292, 36973253, 32229580, 19521662; PDB:8RGI, PDB:2XQQ, PDB:6RLA]